Automatic matches of the figure's words to Homo sapiens gene names (unchecked): TNF, IRAK1, MYD88, TRADD, TRAF2, TRAF5, TRAF6, RELA

Caption: The signaling pathways of IL-17A in synovial fibroblasts. The scheme shows activation of the NFκB signaling pathway through IL-17A and shared signaling with IL-1 and TNF. The purple arrows indicate signal transduction through IL-17A.
Paper: Gene Expression Profiling of IL-17A-Treated Synovial Fibroblasts from the Human Temporomandibular Joint. Toshio Hattori, et al. Mediators Inflamm. 2015;2015:436067. PMC4709758, F9
Pathway figure: Signaling pathways of IL-17A in synovial fibroblasts
